# Transferred to 1.14.13.132
EC 1.14.99.7
Class: Oxidoreductases > Acting on paired donors, with incorporation or reduction of molecular oxygen > Miscellaneous

Comment
- Transferred entry: squalene monooxygenase. Transferred to EC 1.14.13.132, squalene monooxygenase.

History
- EC 1.14.99.7 created 1961 as EC 1.99.1.13, transferred 1965 to EC 1.14.1.3, part transferred 1972 to EC 1.14.99.7 rest to EC 5.4.99.7, deleted 2011
